2-Oxo-glutaric acid + L-Tyrosine = L-Glutamic acid + 4-Hydroxy-phenyl-pyruvic acid ( Tyrosine metabolism )

Organism: Homo sapiens
Source: INOH (Pathway Commons 12) MI0032452

Steps:

(1) Transference
Reaction: 2-Oxo-glutaric acid + L-Tyrosine <=> L-Glutamic acid + 4-Hydroxy-phenyl-pyruvic acid
Compartment: cell
Catalyst: TAT

Members (1): TAT